A KEGG ortholog group

## Functional classification
* KEGG Orthology (KO) > Brite Hierarchies > Protein families: genetic information processing > Transcription factors
* Transcription factors > Prokaryotic type > Helix-turn-helix > AraC family

Name of this ortholog: AraC family transcriptional regulator, ethanolamine operon transcriptional activator
KEGG ortholog K04033
Symbol: eutR

## Genes in model organisms
* Escherichia coli K-12 MG1655: eutR

## Cross-references
* COG: COG2207

## References
* Kofoid E et al. The 17-gene ethanolamine (eut) operon of Salmonella typhimurium encodes five homologues of carboxysome shell proteins. J Bacteriol 181:5317-29 (1999) doi:10.1128/JB.181.17.5317-5329.1999
